Methyltestosterone
organism not stated, Comparative Toxicogenomics Database, MeSH D008777

Effects on cell and tissue processes:
- Methyltestosterone results in increased positive regulation of intracellular estrogen receptor signaling pathway (PMID 30192161)
